ZNF404 protein (gene ZNF404, UniProt A6QQ61, BMDBP01641)

Organism: Bos taurus
Type: enzyme
General function: Involved in nucleic acid binding

Associated metabolites:
trans-Aconitic acid; Zinc